Malondialdehyde (part 13 of 14)
Rattus norvegicus, Comparative Toxicogenomics Database, MeSH D008315

- resolvin D1 inhibits the reaction [[Cadmium Chloride results in increased lipid oxidation] which results in increased abundance of Malondialdehyde], in Hippocampus (PMID 34405727)
- Resveratrol inhibits the reaction [[[Cholesterol co-treated with Ergosterol] results in increased lipid oxidation] which results in increased abundance of Malondialdehyde], in Serum (PMID 25833014)
- Resveratrol inhibits the reaction [[Dietary Fats results in increased lipid oxidation] which results in increased abundance of Malondialdehyde], in Muscle, Skeletal, Mitochondria, Muscle (PMID 25686565)
- Resveratrol inhibits the reaction [[Fenitrothion affects lipid oxidation] which results in increased abundance of Malondialdehyde], in Heart (PMID 34968465)
- Resveratrol inhibits the reaction [[Fructose results in increased lipid oxidation] which results in increased abundance of Malondialdehyde], in Liver (PMID 26973390)
- Resveratrol inhibits the reaction [[Hydrogen Peroxide co-treated with Enzymes and Coenzymes] promotes the reaction [[Flutamide results in increased lipid oxidation] which results in increased abundance of Malondialdehyde]], in Hepatocytes, Cells, Cultured (PMID 25371773)
- Resveratrol inhibits the reaction [[Streptozocin results in increased lipid oxidation] which results in increased abundance of Malondialdehyde], in Liver (PMID 26286521)
- Resveratrol inhibits the reaction [[Streptozocin results in increased lipid oxidation] which results in increased abundance of Malondialdehyde], in Kidney (PMID 22733486, 24413998)
- [Resveratrol results in decreased lipid oxidation] which results in decreased abundance of Malondialdehyde, in Lung (PMID 16488442)
- [Resveratrol results in decreased lipid oxidation] which results in decreased abundance of Malondialdehyde, in Kidney (PMID 16488442)
- [Resveratrol results in decreased lipid oxidation] which results in decreased abundance of Malondialdehyde, in Heart (PMID 26878793)
- [Resveratrol results in decreased lipid oxidation] which results in decreased abundance of Malondialdehyde, in Testis (PMID 26348076)
- Roflumilast inhibits the reaction [[Rotenone results in increased lipid oxidation] which results in increased abundance of Malondialdehyde], in Corpus Striatum (PMID 36706892)
- Rosmarinic Acid inhibits the reaction [[Doxorubicin results in increased lipid oxidation] which results in increased abundance of Malondialdehyde], in Prosencephalon (PMID 28815802)
- [Rosmarinic Acid results in decreased lipid oxidation] which results in decreased abundance of Malondialdehyde, in Liver (PMID 28789951)
- Rosuvastatin Calcium inhibits the reaction [[Isoproterenol results in increased lipid oxidation] which results in increased abundance of Malondialdehyde], in Myocardium (PMID 32007421)
- [Rotenone results in increased lipid oxidation] which results in increased abundance of Malondialdehyde, in Mesencephalon (PMID 26276080)
- [Rotenone results in increased lipid oxidation] which results in increased abundance of Malondialdehyde, in Liver (PMID 25843018)
- [Rotenone results in increased lipid oxidation] which results in increased abundance of Malondialdehyde, in Dopaminergic Neurons, Cell Line (PMID 27535828, 30472438)
- [Rotenone results in increased lipid oxidation] which results in increased abundance of Malondialdehyde, in Nervous System (PMID 28918840)
- [Rotenone results in increased lipid oxidation] which results in increased abundance of Malondialdehyde, in Corpus Striatum (PMID 36706892, 36965781)
- [Rotenone results in increased lipid oxidation] which results in increased abundance of Malondialdehyde, in Prefrontal Cortex (PMID 36965781)
- [Rotenone results in increased lipid oxidation] which results in increased abundance of Malondialdehyde, in Cerebellum (PMID 36965781)
- Rutin inhibits the reaction [[Cadmium Chloride results in increased lipid oxidation] which results in increased abundance of Malondialdehyde], in Brain (PMID 30973085)
- S-Adenosylmethionine inhibits the reaction [[[Diethylnitrosamine co-treated with 2-Acetylaminofluorene] results in increased lipid oxidation] which results in increased abundance of Malondialdehyde], in Liver (PMID 18404532)
- salvianolic acid B inhibits the reaction [[Cisplatin results in increased lipid oxidation] which results in increased abundance of Malondialdehyde], in Myoblasts, Cardiac, Cell Line (PMID 33952797)
- saroglitazar inhibits the reaction [[3-nitropropionic acid results in increased lipid oxidation] which results in increased abundance of Malondialdehyde], in Hippocampus (PMID 39326639)
- saroglitazar inhibits the reaction [[3-nitropropionic acid results in increased lipid oxidation] which results in increased abundance of Malondialdehyde], in Corpus Striatum (PMID 39326639)
- SB-332235 inhibits the reaction [[Thioacetamide results in increased lipid oxidation] which results in increased abundance of Malondialdehyde], in Brain (PMID 35961375)
- SB-332235 inhibits the reaction [[Thioacetamide results in increased lipid oxidation] which results in increased abundance of Malondialdehyde], in Liver (PMID 35961375)
- [Selenium co-treated with retinol acetate co-treated with Ascorbic Acid co-treated with alpha-Tocopherol] inhibits the reaction [[Cadmium results in increased lipid oxidation] which results in increased abundance of Malondialdehyde], in Testis (PMID 33372294)
- [Selenium co-treated with Zinc] inhibits the reaction [[[Lead co-treated with Cadmium co-treated with Mercury co-treated with Arsenic] results in increased lipid oxidation] which results in increased abundance of Malondialdehyde], in Liver (PMID 37676925)
- Selenium inhibits the reaction [[[Lead co-treated with Cadmium co-treated with Mercury co-treated with Arsenic] results in increased lipid oxidation] which results in increased abundance of Malondialdehyde], in Liver (PMID 37676925)
- Selenium inhibits the reaction [[nickel sulfate results in increased lipid oxidation] which results in increased abundance of Malondialdehyde], in Liver (PMID 34612572)
- sesamol inhibits the reaction [[Carbon Tetrachloride results in increased lipid oxidation] which results in increased abundance of Malondialdehyde], in Liver (PMID 25410024)
- [Sevoflurane affects lipid oxidation] which results in increased abundance of Malondialdehyde, in Hippocampus (PMID 36047109)
- Sildenafil Citrate inhibits the reaction [[NG-Nitroarginine Methyl Ester results in increased lipid oxidation] which results in increased abundance of Malondialdehyde], in Plasma (PMID 32479886)
- Sildenafil Citrate inhibits the reaction [[NG-Nitroarginine Methyl Ester results in increased lipid oxidation] which results in increased abundance of Malondialdehyde], in Testis (PMID 32479886)
- Sildenafil Citrate inhibits the reaction [[NG-Nitroarginine Methyl Ester results in increased lipid oxidation] which results in increased abundance of Malondialdehyde], in Penis (PMID 32479886)
- [Silicon Dioxide results in increased lipid oxidation] which results in increased abundance of Malondialdehyde, in Liver (PMID 33749107)
- Silicon inhibits the reaction [[aluminum nitrate results in increased lipid oxidation] which results in increased abundance of Malondialdehyde], in Brain (PMID 29886234)
- [[Silver Compounds co-treated with 6-hydroxy-2,5,7,8-tetramethylchroman-2-carboxylic acid] results in increased lipid oxidation] which results in increased abundance of Malondialdehyde, in Plasma (PMID 30707977)
- Silybin inhibits the reaction [[Fluorouracil results in increased lipid oxidation] which results in increased abundance of Malondialdehyde], in Ovary (PMID 37335224)
- Silymarin inhibits the reaction [[Acrylamide results in increased lipid oxidation] which results in increased abundance of Malondialdehyde], in PC12 Cells (PMID 28137608)
- Silymarin inhibits the reaction [[[Cadmium Chloride results in increased abundance of Cadmium] which affects lipid oxidation] which results in increased abundance of Malondialdehyde], in Liver (PMID 36718047)
- Silymarin inhibits the reaction [[Carbofuran results in increased lipid oxidation] which results in increased abundance of Malondialdehyde], in Liver (PMID 34264070)
- Silymarin inhibits the reaction [[Carbon Tetrachloride results in increased lipid oxidation] which results in increased abundance of Malondialdehyde], in Liver (PMID 25410024, 29129047)
- Silymarin inhibits the reaction [[Doxorubicin results in increased lipid oxidation] which results in increased abundance of Malondialdehyde], in Liver (PMID 26335259)
- Silymarin inhibits the reaction [[Ethanol results in increased lipid oxidation] which results in increased abundance of Malondialdehyde], in Liver (PMID 27795452)
- Silymarin inhibits the reaction [[nimesulide results in increased lipid oxidation] which results in increased abundance of Malondialdehyde], in Mitochondria, Liver (PMID 22509279)
- Silymarin inhibits the reaction [[nimesulide results in increased lipid oxidation] which results in increased abundance of Malondialdehyde], in Liver, Cytosol (PMID 22509279)
- Silymarin inhibits the reaction [[Thiamethoxam results in increased lipid oxidation] which results in increased abundance of Malondialdehyde], in Cerebral Cortex (PMID 36958429)
- Silymarin inhibits the reaction [[Thioacetamide results in increased lipid oxidation] which results in increased abundance of Malondialdehyde], in Liver (PMID 32278740)
- [sinapinic acid co-treated with Ellagic Acid] inhibits the reaction [[Streptozocin results in increased lipid oxidation] which results in increased abundance of Malondialdehyde], in Kidney (PMID 34661493)
- sinapinic acid inhibits the reaction [[lead acetate results in increased lipid oxidation] which results in increased abundance of Malondialdehyde], in Testis (PMID 37471654)
- sinapinic acid inhibits the reaction [[Streptozocin results in increased lipid oxidation] which results in increased abundance of Malondialdehyde], in Kidney (PMID 34661493)
- sinapinic acid inhibits the reaction [[Vancomycin results in increased lipid oxidation] which results in increased abundance of Malondialdehyde], in Testis (PMID 39059777)
- SIRT6 protein inhibits the reaction [[Doxorubicin results in increased lipid oxidation] which results in increased abundance of Malondialdehyde], in Myocytes, Cardiac (PMID 34713381)
- Sitagliptin Phosphate inhibits the reaction [[Methotrexate results in increased lipid oxidation] which results in increased abundance of Malondialdehyde], in Testis (PMID 39043351)
- [[sodium arsenate results in increased abundance of Arsenic] which results in increased lipid oxidation] which results in increased abundance of Malondialdehyde, in Liver (PMID 36947368)
- [sodium arsenate results in increased lipid oxidation] which results in increased abundance of Malondialdehyde, in Kidney Cortex (PMID 24562057)
- [sodium arsenate results in increased lipid oxidation] which results in increased abundance of Malondialdehyde, in Kidney Medulla (PMID 24562057)
- [sodium arsenite results in decreased lipid oxidation] which results in decreased abundance of Malondialdehyde, in Hippocampus (PMID 29678590)
- [[sodium arsenite results in increased abundance of Arsenic] which results in increased lipid oxidation] which results in increased abundance of Malondialdehyde, in Kidney (PMID 36822304)
- [[sodium arsenite results in increased abundance of Arsenic] which results in increased lipid oxidation] which results in increased abundance of Malondialdehyde, in Aorta (PMID 35598369)
- [[sodium arsenite results in increased abundance of Arsenic] which results in increased lipid oxidation] which results in increased abundance of Malondialdehyde, in Liver (PMID 38229313)
- [[sodium arsenite results in increased abundance of Arsenic] which results in increased lipid oxidation] which results in increased abundance of Malondialdehyde, in Heart (PMID 37906532)
- [[sodium arsenite results in increased abundance of Arsenic] which results in increased lipid oxidation] which results in increased abundance of Malondialdehyde, in Prostate (PMID 38909693)
- [sodium arsenite results in increased lipid oxidation] which results in increased abundance of Malondialdehyde, in Liver (PMID 26085057, 26349760, 37730054)
- [sodium arsenite results in increased lipid oxidation] which results in increased abundance of Malondialdehyde, in Kidney (PMID 23422533, 26349760, 28366046)
- [sodium arsenite results in increased lipid oxidation] which results in increased abundance of Malondialdehyde, in Myocardium (PMID 26349760)
- [sodium arsenite results in increased lipid oxidation] which results in increased abundance of Malondialdehyde, in Lung (PMID 26349760)
- [sodium arsenite results in increased lipid oxidation] which results in increased abundance of Malondialdehyde, in Brain (PMID 26349760)
- [sodium arsenite results in increased lipid oxidation] which results in increased abundance of Malondialdehyde, in Plasma (PMID 26349760)
- [sodium arsenite results in increased lipid oxidation] which results in increased abundance of Malondialdehyde, in Corpus Striatum (PMID 25179238)
- [sodium arsenite results in increased lipid oxidation] which results in increased abundance of Malondialdehyde, in Frontal Lobe (PMID 24517892)
- [sodium arsenite results in increased lipid oxidation] which results in increased abundance of Malondialdehyde, in Hippocampus (PMID 24517892)
- [sodium arsenite results in increased lipid oxidation] which results in increased abundance of Malondialdehyde, in Brain, Mitochondria (PMID 25764338)
- [sodium arsenite results in increased lipid oxidation] which results in increased abundance of Malondialdehyde, in Testis (PMID 24318767, 29214690)
- [sodium arsenite results in increased lipid oxidation] which results in increased abundance of Malondialdehyde, in Heart (PMID 28366046)
- [sodium arsenite results in increased lipid oxidation] which results in increased abundance of Malondialdehyde, in Epididymis (PMID 29214690)
- [sodium chlorate results in increased lipid oxidation] which results in increased abundance of Malondialdehyde, in Kidney (PMID 30144278)
- [[Sodium Fluoride co-treated with [sodium arsenate results in increased abundance of Arsenic]] results in increased lipid oxidation] which results in increased abundance of Malondialdehyde, in Liver (PMID 36947368)
- Sodium Fluoride inhibits the reaction [[[sodium arsenate results in increased abundance of Arsenic] which results in increased lipid oxidation] which results in increased abundance of Malondialdehyde], in Liver (PMID 36947368)
- [Sodium Fluoride results in increased lipid oxidation] which results in increased abundance of Malondialdehyde, in Liver (PMID 34089294, 36947368)
- [Sodium Fluoride results in increased lipid oxidation] which results in increased abundance of Malondialdehyde, in Prefrontal Cortex (PMID 39613240)
- Sodium Glutamate promotes the reaction [[Streptozocin results in increased lipid oxidation] which results in increased abundance of Malondialdehyde], in Pancreas (PMID 38084638)
- [Sodium Selenite co-treated with alpha-Tocopherol] inhibits the reaction [[bisphenol A results in increased lipid oxidation] which results in increased abundance of Malondialdehyde], in Liver (PMID 30057697)
- [Sodium Selenite co-treated with Plant Extracts] inhibits the reaction [[sodium arsenite results in increased lipid oxidation] which results in increased abundance of Malondialdehyde], in Liver (PMID 26085057)
- Sodium Selenite inhibits the reaction [[Hydrogen Peroxide results in increased lipid oxidation] which results in increased abundance of Malondialdehyde], in Myoblasts, Cardiac, Cell Line (PMID 28544404)
- Sodium Selenite inhibits the reaction [[sodium arsenite results in increased lipid oxidation] which results in increased abundance of Malondialdehyde], in Liver (PMID 26085057)
- stannous sulfate inhibits the reaction [[[Flavin Mononucleotide co-treated with Sodium Chloride co-treated with Edetic Acid co-treated with ammonium ferrous sulfate co-treated with NADP metabolite co-treated with Enzymes and Coenzymes] results in increased lipid oxidation] which results in increased abundance of Malondialdehyde] (PMID 106178)
- [Streptozocin affects lipid oxidation] which results in increased abundance of Malondialdehyde, in Kidney (PMID 34039237)
- [[Streptozocin co-treated with Fructose] results in increased lipid oxidation] which results in increased abundance of Malondialdehyde, in Kidney (PMID 30551545)
- Streptozocin promotes the reaction [[[Oxygen deficiency co-treated with Blood Glucose deficiency] results in increased lipid oxidation] which results in increased abundance of Malondialdehyde], in Myocytes, Cardiac (PMID 30611788)
- [Streptozocin results in increased lipid oxidation] which results in increased abundance of Malondialdehyde, in Kidney Glomerulus (PMID 25057273)
- [Streptozocin results in increased lipid oxidation] which results in increased abundance of Malondialdehyde, in Heart (PMID 21416479, 31323227)
- [Streptozocin results in increased lipid oxidation] which results in increased abundance of Malondialdehyde, in Liver (PMID 21416479, 26286521)
- [Streptozocin results in increased lipid oxidation] which results in increased abundance of Malondialdehyde, in Kidney (PMID 21416479, 22733486, 24413998)
- [Streptozocin results in increased lipid oxidation] which results in increased abundance of Malondialdehyde, in Sciatic Nerve, Cytosol (PMID 24752916)
- [Streptozocin results in increased lipid oxidation] which results in increased abundance of Malondialdehyde, in Neocortex (PMID 24752916)
- [Streptozocin results in increased lipid oxidation] which results in increased abundance of Malondialdehyde, in Cerebellum (PMID 24752916, 37354076)
- [Streptozocin results in increased lipid oxidation] which results in increased abundance of Malondialdehyde, in Corpus Striatum (PMID 24752916)
- [Streptozocin results in increased lipid oxidation] which results in increased abundance of Malondialdehyde, in Hippocampus (PMID 24752916)
- [Streptozocin results in increased lipid oxidation] which results in increased abundance of Malondialdehyde, in Prostate (PMID 28904557)
- [Streptozocin results in increased lipid oxidation] which results in increased abundance of Malondialdehyde, in Serum (PMID 31323227, 37352119)
- [Streptozocin results in increased lipid oxidation] which results in increased abundance of Malondialdehyde, in Myocardium (PMID 29274332)
- [Streptozocin results in increased lipid oxidation] which results in increased abundance of Malondialdehyde, in Pancreas (PMID 34455488, 38084638)
- [Streptozocin results in increased lipid oxidation] which results in increased abundance of Malondialdehyde, in Brain (PMID 37354076)
- Sulfasalazine inhibits the reaction [[Acetic Acid results in increased lipid oxidation] which results in increased abundance of Malondialdehyde], in Colon (PMID 35595039)
- Sulfasalazine inhibits the reaction [[Trinitrobenzenesulfonic Acid results in increased lipid oxidation] which results in increased abundance of Malondialdehyde], in Colon (PMID 26165751)
- sulforaphane inhibits the reaction [[[sodium arsenite results in increased abundance of Arsenic] which results in increased lipid oxidation] which results in increased abundance of Malondialdehyde], in Heart (PMID 37906532)
- [sulforaphane results in decreased lipid oxidation] which results in decreased abundance of Malondialdehyde, in Heart (PMID 37906532)
- [Sunitinib results in increased lipid oxidation] which results in increased abundance of Malondialdehyde, in Heart (PMID 32131635)
- swertiamarin inhibits the reaction [[Testosterone results in increased lipid oxidation] which results in increased abundance of Malondialdehyde], in Prostate (PMID 27866977)
- syringic acid inhibits the reaction [[Mercuric Chloride results in increased lipid oxidation] which results in increased abundance of Malondialdehyde], in Testis (PMID 39096083)
- Tadalafil inhibits the reaction [[Cisplatin results in increased lipid oxidation] which results in increased abundance of Malondialdehyde], in Testis (PMID 32621855)
- tangeretin inhibits the reaction [[NG-Nitroarginine Methyl Ester results in increased lipid oxidation] which results in increased abundance of Malondialdehyde], in Plasma (PMID 32479886)
- tangeretin inhibits the reaction [[NG-Nitroarginine Methyl Ester results in increased lipid oxidation] which results in increased abundance of Malondialdehyde], in Testis (PMID 32479886)
- tangeretin inhibits the reaction [[NG-Nitroarginine Methyl Ester results in increased lipid oxidation] which results in increased abundance of Malondialdehyde], in Penis (PMID 32479886)
- [[Tartrazine co-treated with metanil yellow co-treated with 6-hydroxy-5-((p- sulfophenyl)azo)-2-naphthalenesulfonic acid disodium salt] results in increased lipid oxidation] which results in increased abundance of Malondialdehyde, in Liver (PMID 26862277)
- [Tartrazine results in increased lipid oxidation] which results in increased abundance of Malondialdehyde, in Liver (PMID 28239801)
- [Taurine binds to Zinc] inhibits the reaction [[Doxorubicin results in increased lipid oxidation] which results in increased abundance of Malondialdehyde], in Liver (PMID 26335259)
- [Taurine co-treated with Zinc Acetate] inhibits the reaction [[Doxorubicin results in increased lipid oxidation] which results in increased abundance of Malondialdehyde], in Liver (PMID 26335259)
- Taurine inhibits the reaction [[Malathion results in increased lipid oxidation] which results in increased abundance of Malondialdehyde], in Blood (PMID 28987951)
- Taurine inhibits the reaction [[Malathion results in increased lipid oxidation] which results in increased abundance of Malondialdehyde], in Liver (PMID 28987951)
- Taurine inhibits the reaction [[Malathion results in increased lipid oxidation] which results in increased abundance of Malondialdehyde], in Testis (PMID 28987951)
- Taurine inhibits the reaction [[Malathion results in increased lipid oxidation] which results in increased abundance of Malondialdehyde], in Brain (PMID 28987951)
- Taurine inhibits the reaction [[Malathion results in increased lipid oxidation] which results in increased abundance of Malondialdehyde], in Kidney (PMID 28987951)
- [Taurocholic Acid results in increased lipid oxidation] which results in increased abundance of Malondialdehyde, in Pancreas (PMID 32351125)
- taxifolin inhibits the reaction [[Colistin results in increased lipid oxidation] which results in increased abundance of Malondialdehyde], in Kidney (PMID 33882723)
- taxifolin inhibits the reaction [[Diethylhexyl Phthalate affects lipid oxidation] which results in increased abundance of Malondialdehyde], in Testis (PMID 36198370)
- taxifolin inhibits the reaction [[[Diethylnitrosamine co-treated with Carbon Tetrachloride] results in increased lipid oxidation] which results in increased abundance of Malondialdehyde], in Liver (PMID 33840231)
- taxifolin promotes the reaction [alogliptin inhibits the reaction [[[Diethylnitrosamine co-treated with Carbon Tetrachloride] results in increased lipid oxidation] which results in increased abundance of Malondialdehyde]], in Liver (PMID 33840231)
- taxifolin promotes the reaction [dapagliflozin inhibits the reaction [[Colistin results in increased lipid oxidation] which results in increased abundance of Malondialdehyde]], in Kidney (PMID 33882723)
- Tea inhibits the reaction [[decamethrin results in increased lipid oxidation] which results in increased abundance of Malondialdehyde], in Brain (PMID 26013673)
- TEMPOL-H inhibits the reaction [[Cadmium results in increased lipid oxidation] which results in increased abundance of Malondialdehyde], in Parotid Gland (PMID 39522715)
- tempol inhibits the reaction [[Hydrogen Peroxide co-treated with Enzymes and Coenzymes] promotes the reaction [[Flutamide results in increased lipid oxidation] which results in increased abundance of Malondialdehyde]], in Hepatocytes, Cells, Cultured (PMID 25371773)
- [Testosterone Propionate results in increased lipid oxidation] which results in increased abundance of Malondialdehyde, in Prostate (PMID 31797688)
- [Testosterone results in increased lipid oxidation] which results in increased abundance of Malondialdehyde, in Prostate (PMID 27866977, 32628957)
- tetrahydrocurcumin inhibits the reaction [[Vincristine results in increased lipid oxidation] which results in increased abundance of Malondialdehyde], in Sciatic Nerve (PMID 26102012)
- theaflavin inhibits the reaction [[Cisplatin results in increased lipid oxidation] which results in increased abundance of Malondialdehyde], in Kidney (PMID 39978533)
- theanine inhibits the reaction [[Carbon Tetrachloride results in increased lipid oxidation] which results in increased abundance of Malondialdehyde], in Liver (PMID 25852135)
- [Theophylline results in increased lipid oxidation] which results in increased abundance of Malondialdehyde, in Skull, Osteoblasts, Cells, Cultured (PMID 26851681)
- [thiacloprid results in increased lipid oxidation] which results in increased abundance of Malondialdehyde, in Liver (PMID 34564187)
- [thiacloprid results in increased lipid oxidation] which results in increased abundance of Malondialdehyde, in Spleen (PMID 34564187)
- [thiacloprid results in increased lipid oxidation] which results in increased abundance of Malondialdehyde, in Thymus Gland (PMID 34564187)
- [Thiamethoxam results in increased lipid oxidation] which results in increased abundance of Malondialdehyde, in Heart (PMID 30520268)
- [Thiamethoxam results in increased lipid oxidation] which results in increased abundance of Malondialdehyde, in Cerebral Cortex (PMID 36958429)
- [Thioacetamide results in increased lipid oxidation] which results in increased abundance of Malondialdehyde, in Brain (PMID 30500344, 35961375)
- [Thioacetamide results in increased lipid oxidation] which results in increased abundance of Malondialdehyde, in Liver (PMID 24812151, 32278740, 32718261)
- Thioctic Acid inhibits the reaction [[Acetic Acid results in increased lipid oxidation] which results in increased abundance of Malondialdehyde], in Colon (PMID 26276312)
- Thioctic Acid inhibits the reaction [[aroclor 1260 results in increased lipid oxidation] which results in increased abundance of Malondialdehyde], in Testis (PMID 27581792)
- Thioctic Acid inhibits the reaction [[Carbimazole results in increased lipid oxidation] which results in increased abundance of Malondialdehyde], in Epididymis (PMID 38342389)
- Thioctic Acid inhibits the reaction [[sodium arsenite results in increased lipid oxidation] which results in increased abundance of Malondialdehyde], in Testis (PMID 29214690)
- Thioctic Acid inhibits the reaction [[sodium arsenite results in increased lipid oxidation] which results in increased abundance of Malondialdehyde], in Epididymis (PMID 29214690)
- Thioctic Acid inhibits the reaction [[Streptozocin results in increased lipid oxidation] which results in increased abundance of Malondialdehyde], in Kidney (PMID 38602238)
- Thioctic Acid promotes the reaction [acetovanillone inhibits the reaction [[Mitogens results in increased lipid oxidation] which results in increased abundance of Malondialdehyde]], in Liver (PMID 29760339)
- [Thiophanate results in increased lipid oxidation] which results in increased abundance of Malondialdehyde (PMID 28364781)
- Thymol inhibits the reaction [[[Flavin Mononucleotide co-treated with Sodium Chloride co-treated with Edetic Acid co-treated with ammonium ferrous sulfate co-treated with NADP metabolite co-treated with Enzymes and Coenzymes] results in increased lipid oxidation] which results in increased abundance of Malondialdehyde] (PMID 106178)
- thymoquinone inhibits the reaction [[bisphenol A affects lipid oxidation] which results in increased abundance of Malondialdehyde], in Liver (PMID 33315269)
- thymoquinone inhibits the reaction [[bisphenol F co-treated with bisphenol S co-treated with bisphenol B] promotes the reaction [[NG-Nitroarginine Methyl Ester results in increased lipid oxidation] which results in increased abundance of Malondialdehyde]], in Corpus Striatum (PMID 39577800)
